Transport reactions in Haemonchus contortus (part 14 of 17)
Subsystem of Haecon_GEMv05, a genome-scale metabolic model of Haemonchus contortus. It holds 3575 reactions and 234 genes.

2850. Transport of Lauroyl Carnitine (MAR11266)
   dodecanoylcarnitine [extracellular] <=> dodecanoylcarnitine [cytosol]
   Evidence: PMID 12828998, 20026021, 21463612, 9498103

2851. Transport of Dodecenoyl Carnitine (MAR11267)
   Dodecenoyl Carnitine [extracellular] <=> Dodecenoyl Carnitine [cytosol]
   Evidence: PMID 20026021

2852. Transport of Decadienoyl Carnitine (MAR11268)
   Decadienoyl Carnitine [extracellular] <=> Decadienoyl Carnitine [cytosol]
   Evidence: PMID 21215187

2853. Transport of Palmitoleoyl-Carnitine (MAR11270)
   palmitoleoyl-carnitine [extracellular] <=> palmitoleoyl-carnitine [cytosol]

2854. Transport of Isovaleryl Carnitine (MAR11271)
   Isovaleryl Carnitine [extracellular] <=> Isovaleryl Carnitine [cytosol]
   Evidence: PMID 19720082

2855. Transport of 6Z,9Z-Octadecadienoylcarnitine (MAR11272)
   (6Z,9Z)-octadecadienoylcarnitine [extracellular] <=> (6Z,9Z)-octadecadienoylcarnitine [cytosol]

2856. Transport of L-Oleoylcarnitine (MAR11274)
   octadecenoylcarnitine(5) [extracellular] <=> octadecenoylcarnitine(5) [cytosol]

2857. Transport of O-Octadecanoyl-R-Carnitine (MAR11277)
   stearoylcarnitine [extracellular] <=> stearoylcarnitine [cytosol]

2858. Transport of Tetradecadienoyl Carnitine (MAR11278)
   Tetradecadienoyl Carnitine [extracellular] <=> Tetradecadienoyl Carnitine [cytosol]
   Evidence: PMID 19720082

2859. Transport of Tetradecenoyl Carnitine (MAR11279)
   Tetradecenoyl Carnitine [extracellular] <=> Tetradecenoyl Carnitine [cytosol]
   Evidence: PMID 19720082

2860. Intracellular Transport for Benzoyl-Glycine (MAR11288)
   hippurate [mitochondria] <=> hippurate [cytosol]

2861. Transport of Hippurate (Benzoylglycine), Extracellular (MAR09930)
   hippurate [cytosol] <=> hippurate [extracellular]

2862. Transport of Phenylacetylglycine, Mitochondrial (MAR11289)
   phenylacetylglycine [mitochondria] <=> phenylacetylglycine [cytosol]

2863. Transport of phenylacetylglycine (MAR08798)
   phenylacetylglycine [cytosol] <=> phenylacetylglycine [extracellular]
   Evidence: PMID 19072164

2864. Transport of Homocystine (MAR11300)
   L-Homocystine [cytosol] <=> L-Homocystine [extracellular]

2865. Transport of Phosphatidate, Mitochondrial (MAR11302), EC 3.2.1.18
   phosphatidate-LD-TAG pool [cytosol] <=> phosphatidate-LD-TAG pool [mitochondria]
   Evidence: PMID 22041191

2866. 3-Methoxytyramine Secretion via Secretory Vesicle (ATP Driven) (MAR11306)
   3 3-methoxytyramine [cytosol] + 2 ATP [cytosol] + 2 H2O [cytosol] => 2 ADP [cytosol] + 2 H+ [cytosol] + 2 Pi [cytosol] + 3 3-methoxytyramine [extracellular]
   Evidence: PMID 21749716

2867. Homocysteine Transport, Extracellular (MAR11313)
   homocysteine [extracellular] <=> homocysteine [cytosol]
   Evidence: PMID 21749716

2868. Spermine Transport via Proton Antiport (MAR11317)
   H+ [cytosol] + spermine [extracellular] <=> H+ [extracellular] + spermine [cytosol]
   Evidence: PMID 21749716

2869. MAR06928
   spermine [cytosol] <=> spermine [peroxisome]

2870. Proton Diffusion (MAR11318)
   H+ [extracellular] <=> H+ [cytosol]
   Evidence: PMID 21749716

2871. Core4 (Mucin O-Glycan) Export (MAR11324)
   core 4 [Golgi apparatus] => core 4 [extracellular]
   Evidence: PMID 25901891

2872. Core5 (Mucin O-Glycan) Export (MAR11325)
   core 5 [Golgi apparatus] => core 5 [extracellular]
   Evidence: PMID 25901891

2873. Core7 (Mucin O-Glycan) Export (MAR11326)
   core 7 [Golgi apparatus] => core 7 [extracellular]
   Evidence: PMID 25901891

2874. Core8 (Mucin O-Glycan) Export (MAR11327)
   core 8 [Golgi apparatus] => core 8 [extracellular]
   Evidence: PMID 25901891

2875. Dst_Antigen (Mucin O-Glycan) Export (MAR11328)
   disialyl-T antigen [Golgi apparatus] => disialyl-T antigen [extracellular]
   Evidence: PMID 25901891

2876. Galactosamine Import (MAR11329)
   D-Galactosamine [extracellular] <=> D-Galactosamine [cytosol]
   Evidence: PMID 25901891

2877. Menaquinone Secretion/ Uptake (Menaquinone 10) (MAR11330)
   Menaquinone-10 [cytosol] <=> Menaquinone-10 [extracellular]
   Evidence: PMID 25901891

2878. Menaquinone Secretion/ Uptake (Menaquinone 11) (MAR11331)
   Menaquinone-11 [cytosol] <=> Menaquinone-11 [extracellular]
   Evidence: PMID 25901891

2879. Menaquinone Secretion/ Uptake (Menaquinone 7) (MAR11332)
   Menaquinone-7 [cytosol] <=> Menaquinone-7 [extracellular]
   Evidence: PMID 25901891

2880. Menaquinone Secretion/ Uptake (Menaquinone 9) (MAR11333)
   Menaquinone-9 [cytosol] <=> Menaquinone-9 [extracellular]
   Evidence: PMID 25901891

2881. De-Fuc Form of Pa6 (W/O Peptide Linkage) Transport, Lysosome to Extracellular (MAR11334)
   de-Fuc form of PA6 (wo peptide linkage) [extracellular] <=> de-Fuc form of PA6 (wo peptide linkage) [cytosol]
   Evidence: PMID 25901891

2882. Stn_Antigen (Mucin O-Glycan) Export (MAR11335)
   sialyl-Tn antigen [Golgi apparatus] => sialyl-Tn antigen [extracellular]
   Evidence: PMID 25901891

2883. Lipoamide Transport (MAR11346), EC 3.1.1.23
   lipoamide [extracellular] <=> lipoamide [cytosol]
   Evidence: PMID 17536819

2884. Transport of Lipoamide, Mitochondrial (MAR11361)
   lipoamide [cytosol] <=> lipoamide [mitochondria]

2885. Transport of F1Alpha, Lysosomal (MAR11354), EC 6.2.1.2
   F1alpha [extracellular] <=> F1alpha [lysosome]

2886. MAR08259
   F1alpha [Golgi apparatus] <=> F1alpha [lysosome]

2887. Transport of F1Alpha, Golgi Apparatus (MAR11355)
   F1alpha [extracellular] <=> F1alpha [Golgi apparatus]

2888. Transport of gncore  1, Golgi Apparatus (MAR11356)
   glcnac-alpha-1,4-core 1 [Golgi apparatus] <=> glcnac-alpha-1,4-core 1 [cytosol]

2889. Extracellular Transport of gncore  1 (MAR11298)
   glcnac-alpha-1,4-core 1 [cytosol] <=> glcnac-alpha-1,4-core 1 [extracellular]

2890. Transport of 3-(4-Hydroxyphenyl)Lactate, Mitochondrial (MAR11357)
   4-hydroxyphenyllactate [cytosol] + H+ [cytosol] <=> H+ [mitochondria] + 4-hydroxyphenyllactate [mitochondria]

2891. Transport of 3-Hydroxy-Isobutyrate, Mitochondrial (MAR11358)
   3-hydroxyisobutyrate [mitochondria] => 3-hydroxyisobutyrate [cytosol]

2892. Transport of 3-Hydroxy-2-Methylpropanoate, Diffusion (MAR09969), EC 3.1.1.4
   3-hydroxyisobutyrate [cytosol] <=> 3-hydroxyisobutyrate [extracellular]

2893. Transport of 3-Hydroxypropionate, Mitochondrial (MAR11359)
   hydracrylate [cytosol] <=> hydracrylate [mitochondria]

2894. Transport of N-Acetyl-L-Glutamate, Mitochondrial (MAR11360), EC 6.2.1.2
   N-acetyl-L-glutamate [cytosol] <=> N-acetyl-L-glutamate [mitochondria]

2895. Transport of Phosphatidyl Glycerol Phosphate, Mitochondrial (MAR11363), EC 6.2.1.2
   PGP-CL pool [mitochondria] <=> PGP-CL pool [cytosol]

2896. Transport of O-Methylhippurate, Extracellular (MAR11364)
   O-methylhippurate [cytosol] <=> O-methylhippurate [extracellular]
   Evidence: PMID 4436409

2897. Transport of 5Alpha-Cholest-7-En-3Beta-Ol, Endoplasmatic Reticulum (MAR11370)
   lathosterol [cytosol] <=> lathosterol [endoplasmic reticulum]

2898. Transport of Phosphatidylglycerol, Endoplasmatic Reticulum (MAR11371)
   PG-CL pool [mitochondria] <=> PG-CL pool [cytosol]

2899. Phosphatidylglycerol Transport (MAR01607), EC 3.1.3.18
   PG-CL pool [extracellular] <=> PG-CL pool [cytosol]
   Evidence: PMID 2164460, 6290284

2900. Phosphatidylglycerol Transport by ABCa3 (MAR09897)
   ATP [cytosol] + H2O [cytosol] + PG-CL pool [cytosol] => ADP [cytosol] + H+ [cytosol] + Pi [cytosol] + PG-CL pool [extracellular]
   Genes: V3C99_000981

2901. Transport of Phosphorylase-Limit Dextrin (MAR11372)
   glycogenin G4G4 [cytosol] <=> glycogenin G4G4 [extracellular]

2902. Transport of 3Alpha, 7Alpha-Dihydroxy-5Beta-Cholestanate, Active Transport (MAR11374)
   3alpha,7alpha-dihydroxy-5beta-cholestanate [cytosol] + ATP [cytosol] + H2O [cytosol] => ADP [cytosol] + H+ [cytosol] + Pi [cytosol] + 3alpha,7alpha-dihydroxy-5beta-cholestanate [extracellular]
   Genes: V3C99_006669 or V3C99_010198 or V3C99_017265
   Evidence: PMID 19498215

2903. Transport of 3Alpha, 7Alpha-Dihydroxy-5Beta-Cholestanate, Sodium Symport (MAR11375)
   3alpha,7alpha-dihydroxy-5beta-cholestanate [cytosol] + Na+ [cytosol] <=> Na+ [extracellular] + 3alpha,7alpha-dihydroxy-5beta-cholestanate [extracellular]
   Genes: V3C99_000669
   Evidence: PMID 19498215

2904. Transport of 3Alpha, 7Alpha, 12Alpha-Trihydroxy-5Beta-Cholestanoate, Active Transport (MAR11377)
   3alpha,7alpha,12alpha-trihydroxy-5beta-cholestanate [cytosol] + ATP [cytosol] + H2O [cytosol] => ADP [cytosol] + H+ [cytosol] + Pi [cytosol] + 3alpha,7alpha,12alpha-trihydroxy-5beta-cholestanate [extracellular]
   Genes: V3C99_006669 or V3C99_010198 or V3C99_017265
   Evidence: PMID 19498215

2905. Transport of 3Alpha, 7Alpha, 12Alpha-Trihydroxy-5Beta-Cholestanoate, Sodium Symport (MAR11378)
   3alpha,7alpha,12alpha-trihydroxy-5beta-cholestanate [cytosol] + Na+ [cytosol] <=> Na+ [extracellular] + 3alpha,7alpha,12alpha-trihydroxy-5beta-cholestanate [extracellular]
   Genes: V3C99_000669
   Evidence: PMID 19498215

2906. Transport of 5Beta-Cholestane-3Alpha, 7Alpha, 26-Triol, Active Transport (MAR11380)
   5beta-cholestane-3alpha,7alpha,26-triol [cytosol] + ATP [cytosol] + H2O [cytosol] => ADP [cytosol] + H+ [cytosol] + Pi [cytosol] + 5beta-cholestane-3alpha,7alpha,26-triol [extracellular]
   Genes: V3C99_006669 or V3C99_010198 or V3C99_017265
   Evidence: PMID 19498215

2907. Transport of 5Beta-Cholestane-3Alpha, 7Alpha, 26-Triol, Sodium Symport (MAR11381)
   5beta-cholestane-3alpha,7alpha,26-triol [cytosol] + Na+ [cytosol] <=> Na+ [extracellular] + 5beta-cholestane-3alpha,7alpha,26-triol [extracellular]
   Genes: V3C99_000669
   Evidence: PMID 19498215

2908. Transport of 7-Ketolithocholate, Active Transport (MAR11388)
   ATP [cytosol] + H2O [cytosol] + 7-Ketolithocholate [cytosol] => ADP [cytosol] + H+ [cytosol] + Pi [cytosol] + 7-Ketolithocholate [extracellular]
   Genes: V3C99_006669 or V3C99_010198 or V3C99_017265
   Evidence: PMID 19498215

2909. Transport of 7-Ketolithocholate, Sodium Symport (MAR11389)
   Na+ [cytosol] + 7-Ketolithocholate [cytosol] <=> Na+ [extracellular] + 7-Ketolithocholate [extracellular]
   Genes: V3C99_000669
   Evidence: PMID 19498215

2910. Transport of Glycylleucine by the Apical Pept1 Amino Acid Transporters (MAR11412)
   H+ [extracellular] + Glycylleucine [extracellular] => H+ [cytosol] + Glycylleucine [cytosol]
   Genes: V3C99_005060
   Evidence: PMID 7858848, 14965252, 14977407, 10330047

2911. Menaquinone Secretion/ Uptake (Menaquinone 8) (MAR11435)
   Menaquinone-8 [cytosol] <=> Menaquinone-8 [extracellular]
   Evidence: PMID 25901891

2912. Transport of Phenylpyruvate via Proton Symport (MAR11442)
   H+ [extracellular] + phenylpyruvate [extracellular] <=> H+ [cytosol] + phenylpyruvate [cytosol]
   Genes: V3C99_014960 or V3C99_014962
   Evidence: PMID 4418160

2913. Transport of Phenylpyruvate via Proton Symport, Mitochondrial (MAR11443)
   H+ [mitochondria] + phenylpyruvate [mitochondria] <=> H+ [cytosol] + phenylpyruvate [cytosol]
   Genes: (V3C99_006396 or V3C99_006397) and V3C99_002491
   Evidence: PMID 22883228, 25748677

2914. Transport of 3-Methoxy-4-Hydroxymandelate, Mitochondrial (MAR11444)
   vanillylmandelate [mitochondria] => vanillylmandelate [cytosol]
   Evidence: PMID 15317907

2915. Transport 3-Methoxy-4-Hydroxymandelate, Extracellular (MAR11445)
   vanillylmandelate [cytosol] => vanillylmandelate [extracellular]
   Evidence: PMID 15317907

2916. Transport of Glyoxylate, Extracellular (MAR11447)
   glyoxalate [cytosol] => glyoxalate [extracellular]
   Evidence: PMID 17055076, 23966945

2917. 2-Methylbutyrylglycine Transport, Mitochondrial (MAR11449)
   2-methylbutyrylglycine [mitochondria] => 2-methylbutyrylglycine [cytosol]

2918. 3-Methyl-Crotonyl-Glycine Transport, Mitochondrial (MAR11452)
   3-methylcrotonoylglycine [mitochondria] => 3-methylcrotonoylglycine [cytosol]

2919. Isovalerylglycine Transport, Mitochondrial (MAR11455)
   isovalerylglycine [mitochondria] => isovalerylglycine [cytosol]

2920. Transport of N-Acetyl-Tyrosine into Cytosol (MAR11459)
   N-Acetyl-Tyrosine [mitochondria] => N-Acetyl-Tyrosine [cytosol]
   Evidence: PMID 7705801, 2507878, 11005799

2921. Secretion of N-Acetyl-Tyrosine (MAR11460)
   N-Acetyl-Tyrosine [cytosol] => N-Acetyl-Tyrosine [extracellular]
   Evidence: PMID 7705801, 2507878, 11005799

2922. Transport of Succinylacetone (MAR11465)
   Succinylacetone [cytosol] => Succinylacetone [extracellular]
   Note: ISBN:9780781735452

2923. Transport of Acetyl-Vanilalanine (MAR11471)
   N-Acetylvanilalanine [mitochondria] => N-Acetylvanilalanine [cytosol]

2924. Secretion of Acetyl-Vanilalanine (MAR11472)
   N-Acetylvanilalanine [cytosol] => N-Acetylvanilalanine [extracellular]

2925. Secretion of Vanil-Lactate (MAR11473)
   Vanil-Lactate [cytosol] => Vanil-Lactate [extracellular]

2926. Transport of 2-Hydroxy-3-Methyl-Valerate (MAR11477)
   2-Hydroxy-3-Methyl-Valerate [cytosol] <=> 2-Hydroxy-3-Methyl-Valerate [extracellular]

2927. Transport of 2-Hydroxy-Isovalerate (MAR11480)
   2-Hydroxy-Isovalerate [cytosol] <=> 2-Hydroxy-Isovalerate [extracellular]

2928. Transport of 2-Methyl-3-Hydroxy-Butyrate, Mitochondrial (MAR11483)
   2-Methyl-3-Hydroxy-Butyrate [mitochondria] => 2-Methyl-3-Hydroxy-Butyrate [cytosol]

2929. Transport of 2-Methyl-3-Hydroxy-Butyrate, Extracellular (MAR11484)
   2-Methyl-3-Hydroxy-Butyrate [cytosol] => 2-Methyl-3-Hydroxy-Butyrate [extracellular]

2930. Transport of 2-Methyl-3-Oxo-Valerate, Mitochondrial (MAR11488)
   2-Methyl-3-Oxo-Valerate [mitochondria] => 2-Methyl-3-Oxo-Valerate [cytosol]

2931. Transport of 2-Methyl-3-Hydroxy-Valerate (MAR11490)
   2-Methyl-3-Hydroxy-Valerate [cytosol] => 2-Methyl-3-Hydroxy-Valerate [extracellular]

2932. Transport of 3-Hydroxy-3-Methyl-Glutarate (MAR11493)
   3-Hydroxy-3-Methyl-Glutarate [cytosol] => 3-Hydroxy-3-Methyl-Glutarate [extracellular]

2933. Transport of 3-Methyl-Glutaconate, Mitochondrial (MAR11496)
   3-Methyl-Glutaconate [mitochondria] => 3-Methyl-Glutaconate [cytosol]

2934. Transport of 3-Methyl-Glutaconate, Extracellular (MAR11497)
   3-Methyl-Glutaconate [cytosol] => 3-Methyl-Glutaconate [extracellular]

2935. Transport of 3-Methyl-Glutarate (MAR11500)
   3-Methyl-Glutarate [cytosol] => 3-Methyl-Glutarate [extracellular]

2936. Transport of Propionyl-Glycine, Mitochondrial (MAR11503)
   Propionyl-Glycine [mitochondria] => Propionyl-Glycine [cytosol]

2937. Transport of Propionyl-Glycine, Extracellular (MAR11504)
   Propionyl-Glycine [cytosol] => Propionyl-Glycine [extracellular]

2938. Transport of Mevalonate-Lactone (MAR11507)
   Mevalonate-Lactone [cytosol] => Mevalonate-Lactone [extracellular]
   Evidence: PMID 11522061

2939. Transport of Tiglylglycine, Mitochondrial (MAR11510)
   Tiglyl Glycine [mitochondria] => Tiglyl Glycine [cytosol]

2940. Transport of Tiglylglycine, Extracellular (MAR11511)
   Tiglyl Glycine [cytosol] => Tiglyl Glycine [extracellular]

2941. Transport of 3-Hydroxy-Glutarate, Mitochondrial (MAR11516)
   3-Hydroxy-Glutarate [mitochondria] => 3-Hydroxy-Glutarate [cytosol]
   Evidence: PMID 16573641, 18348873, 16111821
   Note: https://www.springer.com/gp/book/9789400957800

2942. Transport of 3-Hydroxy-Glutarate, Extracellular (MAR11517)
   3-Hydroxy-Glutarate [cytosol] => 3-Hydroxy-Glutarate [extracellular]
   Evidence: PMID 16573641, 18348873, 16111821
   Note: https://www.springer.com/gp/book/9789400957800

2943. Transport of Glutaconate, Mitochondrial (MAR11522)
   Glutaconate [mitochondria] => Glutaconate [cytosol]
   Evidence: PMID 15922108
   Note: https://www.springer.com/gp/book/9789400957800

2944. Transport of Glutaconate, Extracellular (MAR11523)
   Glutaconate [cytosol] => Glutaconate [extracellular]
   Evidence: PMID 15922108
   Note: https://www.springer.com/gp/book/9789400957800

2945. Transport of 3-Hydroxy-Isovalerate, Mitochondrial (MAR11526)
   3-Hydroxyisovaleric Acid [mitochondria] => 3-Hydroxyisovaleric Acid [cytosol]
   Evidence: PMID 4684367, 7116632
   Note: ISBN:9783642157196;https://www.springer.com/gp/book/9789400957800

2946. Transport of 3-Hydroxy-Isovalerate, Extracellular (MAR11527)
   3-Hydroxyisovaleric Acid [cytosol] => 3-Hydroxyisovaleric Acid [extracellular]
   Evidence: PMID 4684367, 7116632
   Note: ISBN:9783642157196;https://www.springer.com/gp/book/9789400957800

2947. Transport of 3-Hydroxy-Adipate, Peroxisomal (MAR11531)
   3-Hydroxy-Adipate [peroxisome] => 3-Hydroxy-Adipate [cytosol]
   Evidence: PMID 2739576
   Note: https://www.springer.com/gp/book/9789400957800

2948. Transport of 3-Hydroxy-Adipate, Extracellular (MAR11532)
   3-Hydroxy-Adipate [cytosol] => 3-Hydroxy-Adipate [extracellular]
   Evidence: PMID 2739576
   Note: https://www.springer.com/gp/book/9789400957800

2949. Transportof 3-Hydroxy-Sebacic Acid, Peroxisomal (MAR11536)
   3-Hydroxy-Sebacic Acid [peroxisome] => 3-Hydroxy-Sebacic Acid [cytosol]
   Evidence: PMID 8295400, 14708889, 1444166

2950. Transport of 3-Hydroxy-Sebacic Acid, Extracellular (MAR11537), EC 2.3.1.1
   3-Hydroxy-Sebacic Acid [cytosol] => 3-Hydroxy-Sebacic Acid [extracellular]
   Evidence: PMID 8295400, 14708889, 1444166

2951. Transport of 3-Hydoxy-Suberic Acid, Peroxisomal (MAR11541)
   3-Hydoxy-Suberic Acid [peroxisome] => 3-Hydoxy-Suberic Acid [cytosol]
   Evidence: PMID 2001377
   Note: https://www.springer.com/gp/book/9789400957800

2952. Transport of 3-Hydoxy-Suberic Acid, Extracellular (MAR11542)
   3-Hydoxy-Suberic Acid [cytosol] => 3-Hydoxy-Suberic Acid [extracellular]
   Evidence: PMID 2001377
   Note: https://www.springer.com/gp/book/9789400957800

2953. Transport of 5-Hydroxy-Hexanoate, Extracellular (MAR11546), EC 2.6.1.2
   5-Hydroxyhexanoic Acid [cytosol] => 5-Hydroxyhexanoic Acid [extracellular]
   Evidence: PMID 8371066
   Note: https://www.springer.com/gp/book/9789400957800

2954. Transport of 7-Hydroxy-Octanoate, Extracellular (MAR11549)
   7-Hydroxy-Octanoate [cytosol] => 7-Hydroxy-Octanoate [extracellular]
   Evidence: PMID 8799296, 2094705

2955. Transport of Ethylmalonic Acid (MAR11553)
   Ethylmalonic Acid [cytosol] => Ethylmalonic Acid [extracellular]
   Evidence: PMID 500826, 8283379, 22133302, 8725270

2956. Transport of Hexanoyl-Glycine (MAR11556)
   Hexanoyl-Glycine [cytosol] => Hexanoyl-Glycine [extracellular]
   Evidence: PMID 500826, 8283379, 22133302, 8725270

2957. Transport of Methyl-Succinate (MAR11560)
   Methyl-Succinate [cytosol] => Methyl-Succinate [extracellular]
   Evidence: PMID 8799296, 2094705

2958. Transport of Suberyl-Glycine (MAR11563)
   Suberyl-Glycine [cytosol] => Suberyl-Glycine [extracellular]
   Evidence: PMID 2775902, 947635

2959. Transport of 4-Hydroxy-Butyrate, Mitochondrial (MAR11566)
   4-Hydroxy-Butyrate [mitochondria] => 4-Hydroxy-Butyrate [cytosol]
   Evidence: PMID 9553943, 3126356

2960. Transport of 4-Hydroxy-Butyrate, Extracellular (MAR11567)
   4-Hydroxy-Butyrate [cytosol] => 4-Hydroxy-Butyrate [extracellular]
   Evidence: PMID 9553943, 3126356

2961. 1-Alkyl 2-Acylglycerol 3-Phosphocholine Transport (MAR11572), EC 3.6.3.44, 3.6.3.1
   1-alkyl-2-lysoglycerol-3-phosphocholine [cytosol] + ATP [cytosol] + H2O [cytosol] => 1-alkyl-2-lysoglycerol-3-phosphocholine [extracellular] + ADP [cytosol] + H+ [cytosol] + Pi [cytosol]
   Genes: V3C99_001060 or V3C99_006669 or V3C99_008684 or V3C99_010198
   Evidence: PMID 9070263, 11355874, 25947375

2962. Transport of 1-Alkyl 2-Acteylglycerol 3-Phosphocholine (MAR11582), EC 3.6.3.44, 3.6.3.1
   2-acetyl-1-alkyl-sn-glycero-3-phosphocholine [cytosol] + ATP [cytosol] + H2O [cytosol] => 2-acetyl-1-alkyl-sn-glycero-3-phosphocholine [extracellular] + ADP [cytosol] + H+ [cytosol] + Pi [cytosol]
   Genes: V3C99_001060 or V3C99_006669 or V3C99_008684 or V3C99_010198
   Evidence: PMID 9070263, 11355874, 25947375

2963. Transport of 1-Phosphatidyl-1D-Myo-Inositol (MAR11583), EC 3.6.3.44, 3.6.3.1
   PI pool [cytosol] <=> PI pool [extracellular]
   Evidence: PMID 8145081, 10856719

2964. Transport of 1-Palmitoylglycerophosphoinositol (MAR11584)
   1-Palmitoylglycerophosphoinositol [cytosol] <=> 1-Palmitoylglycerophosphoinositol [extracellular]
   Evidence: PMID 8145081, 10856719

2965. Transport of 1-Arachidonoylglycerophosphoinositol (MAR11585)
   1-Arachidonoylglycerophosphoinositol [cytosol] <=> 1-Arachidonoylglycerophosphoinositol [extracellular]
   Evidence: PMID 8145081, 10856719

2966. Transport of 1-Stearoylglycerophosphoinositol (MAR11586)
   1-Stearoylglycerophosphoinositol [cytosol] <=> 1-Stearoylglycerophosphoinositol [extracellular]
   Evidence: PMID 8145081, 10856719

2967. Transport of Sphingomyeline (MAR11629)
   SM pool [cytosol] => SM pool [extracellular]

2968. Transport of Sphingomyelin (D18:0/24:1) (MAR11630), EC 3.6.3.1
   Sm (D18:0/24:1), Sphingomyelin [cytosol] <=> Sm (D18:0/24:1), Sphingomyelin [extracellular]
   Evidence: PMID 11581500, 10856719

2969. Transport of Sphingomyelin (D18:1/14:0) (MAR11631), EC 3.6.3.1
   Sm (D18:1/14:0), Sphingomyelin [cytosol] <=> Sm (D18:1/14:0), Sphingomyelin [extracellular]
   Evidence: PMID 11581500, 10856719

2970. Transport of Sphingomyelin (D18:1/15:0) (MAR11632), EC 3.6.3.1
   Sm (D18:1/15:0), Sphingomyelin [cytosol] <=> Sm (D18:1/15:0), Sphingomyelin [extracellular]
   Evidence: PMID 11581500, 10856719

2971. Transport of Sphingomyelin (D18:1/16:0) (MAR11633), EC 3.6.3.1
   Sm (D18:1/16:0), Sphingomyelin [cytosol] <=> Sm (D18:1/16:0), Sphingomyelin [extracellular]
   Evidence: PMID 11581500, 10856719

2972. Transport of Sphingomyelin (D18:1/16:1) (MAR11634), EC 3.6.3.1
   Sm (D18:1/16:1), Sphingomyelin [cytosol] <=> Sm (D18:1/16:1), Sphingomyelin [extracellular]
   Evidence: PMID 11581500, 10856719

2973. Transport of Sphingomyelin (D18:1/17:0) (MAR11635), EC 2.3.1.13, 3.6.3.1
   Sm (D18:1/17:0), Sphingomyelin [cytosol] <=> Sm (D18:1/17:0), Sphingomyelin [extracellular]
   Evidence: PMID 11581500, 10856719

2974. Transport of Sphingomyelin (D18:1/18:0) (MAR11636)
   Sm (D18:1/18:0), Sphingomyelin [cytosol] <=> Sm (D18:1/18:0), Sphingomyelin [extracellular]
   Evidence: PMID 11581500, 10856719

2975. Transport of Sphingomyelin (D18:1/18:1) (MAR11637)
   Sm (D18:1/18:1), Sphingomyelin [cytosol] <=> Sm (D18:1/18:1), Sphingomyelin [extracellular]
   Evidence: PMID 11581500, 10856719

2976. Transport of Sphingomyelin (D18:1/20:0) (MAR11638)
   Sm (D18:1/20:0), Sphingomyelin [cytosol] <=> Sm (D18:1/20:0), Sphingomyelin [extracellular]
   Evidence: PMID 11581500, 10856719

2977. Transport of Sphingomyelin (D18:1/20:1) (MAR11639)
   Sm (D18:1/20:1), Sphingomyelin [cytosol] <=> Sm (D18:1/20:1), Sphingomyelin [extracellular]
   Evidence: PMID 11581500, 10856719

2978. Transport of Sphingomyelin (D18:1/21:0) (MAR11640)
   Sm (D18:1/21:0), Sphingomyelin [cytosol] <=> Sm (D18:1/21:0), Sphingomyelin [extracellular]
   Evidence: PMID 11581500, 10856719

2979. Transport of Sphingomyelin (D18:1/22:0) (MAR11641)
   Sm (D18:1/22:0), Sphingomyelin [cytosol] <=> Sm (D18:1/22:0), Sphingomyelin [extracellular]
   Evidence: PMID 11581500, 10856719

2980. Transport of Sphingomyelin (D18:1/22:1) (MAR11642), EC 2.3.1.13
   Sm (D18:1/22:1), Sphingomyelin [cytosol] <=> Sm (D18:1/22:1), Sphingomyelin [extracellular]
   Evidence: PMID 11581500, 10856719

2981. Transport of Sphingomyelin (D18:1/23:0) (MAR11643)
   Sm (D18:1/23:0), Sphingomyelin [cytosol] <=> Sm (D18:1/23:0), Sphingomyelin [extracellular]
   Evidence: PMID 11581500, 10856719

2982. Transport of Sphingomyelin (D18:0/24:0) (MAR11644)
   Sm (D18:0/24:0), Sphingomyelin [cytosol] <=> Sm (D18:0/24:0), Sphingomyelin [extracellular]
   Evidence: PMID 11581500, 10856719

2983. Transport of Sphingomyelin (D18:0/25:0) (MAR11645)
   Sm (D18:0/25:0), Sphingomyelin [cytosol] <=> Sm (D18:0/25:0), Sphingomyelin [extracellular]
   Evidence: PMID 11581500, 10856719

2984. Extracellular Transport of Digalactosylceramidesulfate, Active Transport (MAR11648), EC 3.6.3.44
   ATP [cytosol] + digalactosylceramidesulfate [cytosol] + H2O [cytosol] => ADP [cytosol] + digalactosylceramidesulfate [extracellular] + H+ [cytosol] + Pi [cytosol]
   Genes: V3C99_006669 or V3C99_010198 or V3C99_017265

2985. Transport of 1-Didecanoylglycerophosphoethanolamine (C12:0 Pe), Vescicular (MAR11680), EC 3.6.3.44, 3.6.3.1
   1-Didecanoylglycerophosphoethanolamine (C12:0 Pe) [extracellular] => 1-Didecanoylglycerophosphoethanolamine (C12:0 Pe) [cytosol]
   Evidence: PMID 10856719

2986. Transport of 1-Tridecanoylglycerophosphoethanolamine (C13:0 Pe), Vescicular (MAR11681), EC 3.6.3.44, 3.6.3.1
   1-Tridecanoylglycerophosphoethanolamine (C13:0 Pe) [extracellular] => 1-Tridecanoylglycerophosphoethanolamine (C13:0 Pe) [cytosol]
   Evidence: PMID 10856719

2987. Transport of 1-Myristoylglycerophosphoethanolamine (C14:0 Pe), Vescicular (MAR11682), EC 3.6.3.44, 3.6.3.1
   1-Myristoylglycerophosphoethanolamine (C14:0 Pe) [extracellular] => 1-Myristoylglycerophosphoethanolamine (C14:0 Pe) [cytosol]
   Evidence: PMID 10856719

2988. Transport of 1-Pentadecanoylglycerophosphoethanolamine (C15:0 Pe), Vescicular (MAR11683), EC 3.6.3.44, 3.6.3.1
   1-Pentadecanoylglycerophosphoethanolamine (C15:0 Pe) [extracellular] => 1-Pentadecanoylglycerophosphoethanolamine (C15:0 Pe) [cytosol]
   Evidence: PMID 10856719

2989. Transport of 1-Hexadecenoylglycerophosphoethanolamine (C16:1 Pe, Delta 9), Vescicular (MAR11684), EC 3.6.3.44, 3.6.3.1
   1-Hexadecenoylglycerophosphoethanolamine (C16:1 Pe, Delta 9) [extracellular] => 1-Hexadecenoylglycerophosphoethanolamine (C16:1 Pe, Delta 9) [cytosol]
   Evidence: PMID 10856719

2990. Transport of 1-Heptadecanoylglycerophosphoethanolamine (C17:0 Pe), Vescicular (MAR11685), EC 3.6.3.44, 3.6.3.1
   1-Heptadecanoylglycerophosphoethanolamine (C17:0 Pe) [extracellular] => 1-Heptadecanoylglycerophosphoethanolamine (C17:0 Pe) [cytosol]
   Evidence: PMID 10856719

2991. 1-Eicosatrienoylglycerophosphoethanolamine (Delta 11, 14, 17), Lpe (20:3), Vescicular (MAR11686), EC 3.6.3.44, 3.6.3.1
   1-Eicosatrienoylglycerophosphoethanolamine (Delta 11, 14, 17), Lpe (20:3) [extracellular] => 1-Eicosatrienoylglycerophosphoethanolamine (Delta 11, 14, 17), Lpe (20:3) [cytosol]
   Evidence: PMID 10856719

2992. Transport of 1-Docosahexenoylglyceroethanolamine (Delta 4, 7, 10, 13, 16, 19), Lpe (22:6), Vescicular (MAR11687), EC 3.6.3.44, 3.6.3.1
   1-Docosahexenoylglyceroethanolamine (Delta 4, 7, 10, 13, 16, 19), Lpe (22:6) [extracellular] => 1-Docosahexenoylglyceroethanolamine (Delta 4, 7, 10, 13, 16, 19), Lpe (22:6) [cytosol]
   Evidence: PMID 10856719

2993. Transport of 2-Linoleoylglycerophosphoethanolamine, Vescicular (MAR11688), EC 3.6.3.44, 3.6.3.1
   2-Linoleoylglycerophosphoethanolamine [extracellular] => 2-Linoleoylglycerophosphoethanolamine [cytosol]
   Evidence: PMID 10856719

2994. Transport of 1-Arachidonoyl-Sn-Glycero-3-Phosphoethanolamine, Vescicular (MAR11689), EC 3.6.3.44, 3.6.3.1
   1-Arachidonoyl-Sn-Glycero-3-Phosphoethanolamine [extracellular] => 1-Arachidonoyl-Sn-Glycero-3-Phosphoethanolamine [cytosol]
   Evidence: PMID 10856719

2995. Transport of 1-Dihomo-Linolenoylglycerophosphoethanolamine (20:3, Delta 8, 11, 14), Vescicular (MAR11690), EC 3.6.3.44, 3.6.3.1
   1-Dihomo-Linolenoylglycerophosphoethanolamine (20:3, Delta 8, 11, 14) [extracellular] => 1-Dihomo-Linolenoylglycerophosphoethanolamine (20:3, Delta 8, 11, 14) [cytosol]
   Evidence: PMID 10856719

2996. Transport of 1-Linoleoylglycerophosphoethanolamine (Delta 9, 12), Vescicular (MAR11691), EC 3.6.3.44, 3.6.3.1
   1-Linoleoylglycerophosphoethanolamine (Delta 9,12) [extracellular] => 1-Linoleoylglycerophosphoethanolamine (Delta 9,12) [cytosol]
   Evidence: PMID 10856719

2997. Transport of 1-Oleoylglycerophosphoethanolamine (Delta 9), Vescicular (MAR11692), EC 3.6.3.1
   1-Oleoylglycerophosphoethanolamine (Delta 9) [extracellular] => 1-Oleoylglycerophosphoethanolamine (Delta 9) [cytosol]
   Evidence: PMID 10856719

2998. Transport of 1-Palmitoylglycerophosphoethanolamine, Vescicular (MAR11693), EC 3.6.3.1
   1-Palmitoylglycerophosphoethanolamine [extracellular] => 1-Palmitoylglycerophosphoethanolamine [cytosol]
   Evidence: PMID 10856719

2999. Transport of 1-Stearoylglycerophosphoethanolamine, Vescicular (MAR11694), EC 3.6.3.1
   1-Stearoylglycerophosphoethanolamine [extracellular] => 1-Stearoylglycerophosphoethanolamine [cytosol]
   Evidence: PMID 10856719

3000. Extracellular Transport of Sphingomyeline, Active Transport (MAR11695), EC 3.6.3.44
   ATP [cytosol] + H2O [cytosol] + SM pool [cytosol] => ADP [cytosol] + H+ [cytosol] + Pi [cytosol] + SM pool [extracellular]
   Genes: V3C99_006669 or V3C99_010198 or V3C99_017265

3001. Transport of Sphingomyelin (D18:0/24:1), Active Transport (MAR11696), EC 3.6.3.44
   ATP [cytosol] + H2O [cytosol] + Sm (D18:0/24:1), Sphingomyelin [cytosol] => ADP [cytosol] + H+ [cytosol] + Pi [cytosol] + Sm (D18:0/24:1), Sphingomyelin [extracellular]
   Genes: V3C99_006669 or V3C99_010198 or V3C99_017265

3002. Transport of Sphingomyelin (D18:1/14:0), Active Transport (MAR11698), EC 3.6.3.44
   ATP [cytosol] + H2O [cytosol] + Sm (D18:1/14:0), Sphingomyelin [cytosol] => ADP [cytosol] + H+ [cytosol] + Pi [cytosol] + Sm (D18:1/14:0), Sphingomyelin [extracellular]
   Genes: V3C99_006669 or V3C99_010198 or V3C99_017265

3003. Transport of Sphingomyelin (D18:1/15:0), Active Transport (MAR11700), EC 3.6.3.44
   ATP [cytosol] + H2O [cytosol] + Sm (D18:1/15:0), Sphingomyelin [cytosol] => ADP [cytosol] + H+ [cytosol] + Pi [cytosol] + Sm (D18:1/15:0), Sphingomyelin [extracellular]
   Genes: V3C99_006669 or V3C99_010198 or V3C99_017265

3004. Transport of Sphingomyelin (D18:1/16:0), Active Transport (MAR11702), EC 3.6.3.44
   ATP [cytosol] + H2O [cytosol] + Sm (D18:1/16:0), Sphingomyelin [cytosol] => ADP [cytosol] + H+ [cytosol] + Pi [cytosol] + Sm (D18:1/16:0), Sphingomyelin [extracellular]
   Genes: V3C99_006669 or V3C99_010198 or V3C99_017265

3005. Transport of Sphingomyelin (D18:1/16:1), Active Transport (MAR11704), EC 3.6.3.44
   ATP [cytosol] + H2O [cytosol] + Sm (D18:1/16:1), Sphingomyelin [cytosol] => ADP [cytosol] + H+ [cytosol] + Pi [cytosol] + Sm (D18:1/16:1), Sphingomyelin [extracellular]
   Genes: V3C99_006669 or V3C99_010198 or V3C99_017265

3006. Transport of Sphingomyelin (D18:1/17:0), Active (MAR11706), EC 3.6.3.44
   ATP [cytosol] + H2O [cytosol] + Sm (D18:1/17:0), Sphingomyelin [cytosol] => ADP [cytosol] + H+ [cytosol] + Pi [cytosol] + Sm (D18:1/17:0), Sphingomyelin [extracellular]
   Genes: V3C99_006669 or V3C99_010198 or V3C99_017265

3007. Transport of Sphingomyelin (D18:1/18:0), Active (MAR11708), EC 3.6.3.44
   ATP [cytosol] + H2O [cytosol] + Sm (D18:1/18:0), Sphingomyelin [cytosol] => ADP [cytosol] + H+ [cytosol] + Pi [cytosol] + Sm (D18:1/18:0), Sphingomyelin [extracellular]
   Genes: V3C99_006669 or V3C99_010198 or V3C99_017265

3008. Transport of Sphingomyelin (D18:1/18:1), Active (MAR11710), EC 3.6.3.44
   ATP [cytosol] + H2O [cytosol] + Sm (D18:1/18:1), Sphingomyelin [cytosol] => ADP [cytosol] + H+ [cytosol] + Pi [cytosol] + Sm (D18:1/18:1), Sphingomyelin [extracellular]
   Genes: V3C99_006669 or V3C99_010198 or V3C99_017265

3009. Transport of Sphingomyelin (D18:1/20:0), Active (MAR11712), EC 3.6.3.44
   ATP [cytosol] + H2O [cytosol] + Sm (D18:1/20:0), Sphingomyelin [cytosol] => ADP [cytosol] + H+ [cytosol] + Pi [cytosol] + Sm (D18:1/20:0), Sphingomyelin [extracellular]
   Genes: V3C99_006669 or V3C99_010198 or V3C99_017265

3010. Transport of Sphingomyelin (D18:1/20:1), Active (MAR11714), EC 3.6.3.44
   ATP [cytosol] + H2O [cytosol] + Sm (D18:1/20:1), Sphingomyelin [cytosol] => ADP [cytosol] + H+ [cytosol] + Pi [cytosol] + Sm (D18:1/20:1), Sphingomyelin [extracellular]
   Genes: V3C99_006669 or V3C99_010198 or V3C99_017265

3011. Transport of Sphingomyelin (D18:1/21:0), Active (MAR11716), EC 3.6.3.44
   ATP [cytosol] + H2O [cytosol] + Sm (D18:1/21:0), Sphingomyelin [cytosol] => ADP [cytosol] + H+ [cytosol] + Pi [cytosol] + Sm (D18:1/21:0), Sphingomyelin [extracellular]
   Genes: V3C99_006669 or V3C99_010198 or V3C99_017265

3012. Transport of Sphingomyelin (D18:1/22:0), Active Transport (MAR11718), EC 3.6.3.44
   ATP [cytosol] + H2O [cytosol] + Sm (D18:1/22:0), Sphingomyelin [cytosol] => ADP [cytosol] + H+ [cytosol] + Pi [cytosol] + Sm (D18:1/22:0), Sphingomyelin [extracellular]
   Genes: V3C99_006669 or V3C99_010198 or V3C99_017265

3013. Transport of Sphingomyelin (D18:1/22:1), Active (MAR11720), EC 3.6.3.44
   ATP [cytosol] + H2O [cytosol] + Sm (D18:1/22:1), Sphingomyelin [cytosol] => ADP [cytosol] + H+ [cytosol] + Pi [cytosol] + Sm (D18:1/22:1), Sphingomyelin [extracellular]
   Genes: V3C99_006669 or V3C99_010198 or V3C99_017265

3014. Transport of Sphingomyelin (D18:1/23:0), Active (MAR11722), EC 3.6.3.44
   ATP [cytosol] + H2O [cytosol] + Sm (D18:1/23:0), Sphingomyelin [cytosol] => ADP [cytosol] + H+ [cytosol] + Pi [cytosol] + Sm (D18:1/23:0), Sphingomyelin [extracellular]
   Genes: V3C99_006669 or V3C99_010198 or V3C99_017265

3015. Transport of Sphingomyelin (D18:0/24:0), Active Transport (MAR11724), EC 3.6.3.44
   ATP [cytosol] + H2O [cytosol] + Sm (D18:0/24:0), Sphingomyelin [cytosol] => ADP [cytosol] + H+ [cytosol] + Pi [cytosol] + Sm (D18:0/24:0), Sphingomyelin [extracellular]
   Genes: V3C99_006669 or V3C99_010198 or V3C99_017265

3016. Transport of Sphingomyelin (D18:0/25:0), Active Transport (MAR11726), EC 3.6.3.44
   ATP [cytosol] + H2O [cytosol] + Sm (D18:0/25:0), Sphingomyelin [cytosol] => ADP [cytosol] + H+ [cytosol] + Pi [cytosol] + Sm (D18:0/25:0), Sphingomyelin [extracellular]
   Genes: V3C99_006669 or V3C99_010198 or V3C99_017265

3017. Transport of 2-Hydroxy-Isocaproate, Extracellular, Uptake (MAR11728), EC 3.6.3.44
   2-Hydroxy-Isocaproate [extracellular] <=> 2-Hydroxy-Isocaproate [cytosol]

3018. Transport of 2-Hydroxy-Glutarate, Extracellular (MAR11733)
   2-Hydroxy-Glutarate [cytosol] => 2-Hydroxy-Glutarate [extracellular]
   Evidence: PMID 16573641

3019. Transport of Glutarate, Extracellular (MAR11735)
   Glutarate [cytosol] => Glutarate [extracellular]

3020. Transport of 7Z, 10Z-Hexadecadienoic Acid into Extracellular Space (MAR11738)
   ATP [cytosol] + H2O [cytosol] + 7Z,10Z-Hexadecadienoic Acid [cytosol] => ADP [cytosol] + H+ [cytosol] + Pi [cytosol] + 7Z,10Z-Hexadecadienoic Acid [extracellular]
   Evidence: PMID 24653705, 9831619, 5555776, 23104810

3021. Transport of 7, 10, 13-Hexadecatrienoic Acid into Extracellular Space (MAR11742)
   ATP [cytosol] + H2O [cytosol] + (Z,Z,Z)-7,10,13-Hexadecatrienoic Acid [cytosol] => ADP [cytosol] + H+ [cytosol] + Pi [cytosol] + (Z,Z,Z)-7,10,13-Hexadecatrienoic Acid [extracellular]
   Evidence: PMID 24653705, 9831619, 5555776, 23104810

3022. Transport of Trans-Delta-2-Heptadecanoic Acid, Extracellular (MAR11747)
   ATP [cytosol] + H2O [cytosol] + Trans-Delta-2-Heptadecanoic Acid [cytosol] => ADP [cytosol] + H+ [cytosol] + Pi [cytosol] + Trans-Delta-2-Heptadecanoic Acid [extracellular]
   Evidence: PMID 24653705, 9831619, 5555776, 23104810

3023. Transport of Trans, Cis, Cis-2, 11, 14-Eicosatrienoic Acid (MAR11750)
   ATP [cytosol] + H2O [cytosol] + Trans,Cis,Cis-2,11,14-Eicosatrienoic Acid [cytosol] => ADP [cytosol] + H+ [cytosol] + Pi [cytosol] + Trans,Cis,Cis-2,11,14-Eicosatrienoic Acid [extracellular]

3024. Transport of 5, 8, 11, 14, 17-Eicosapentenoic Acid, Extracellular Space (MAR11754)
   ATP [cytosol] + H2O [cytosol] + 5,8,11,14,17-Eicosapentenoic Acid [cytosol] => ADP [cytosol] + H+ [cytosol] + Pi [cytosol] + 5,8,11,14,17-Eicosapentenoic Acid [extracellular]
   Evidence: PMID 24653705, 9831619, 5555776, 23104810

3025. Transport of Androst-4-Ene-3, 17-Dione, Extracellular (MAR11757)
   4-androstene-3,17-dione [cytosol] + ATP [cytosol] + H2O [cytosol] => ADP [cytosol] + H+ [cytosol] + Pi [cytosol] + 4-androstene-3,17-dione [extracellular]
   Genes: V3C99_006669 or V3C99_010198
   Evidence: PMID 15290871

3026. Transport of 5Alpha-Androstane-3Alpha, 17Beta-Diol, Extracellular (MAR11761)
   5alpha-androstane-3alpha,17beta-diol [cytosol] + ATP [cytosol] + H2O [cytosol] => ADP [cytosol] + H+ [cytosol] + Pi [cytosol] + 5alpha-androstane-3alpha,17beta-diol [extracellular]
   Genes: V3C99_006669 or V3C99_010198
   Evidence: PMID 15290871

3027. Transport of 2-Hydroxyestradiol-17Beta, Extracellular (MAR11762)
   2-hydroxyestradiol-17beta [cytosol] + ATP [cytosol] + H2O [cytosol] => ADP [cytosol] + H+ [cytosol] + Pi [cytosol] + 2-hydroxyestradiol-17beta [extracellular]
   Genes: V3C99_006669 or V3C99_010198
   Evidence: PMID 15290871